Organism: Neisseria meningitidis serogroup B (strain ATCC BAA-335 / MC58)

Sub-pathway: phosphatidylethanolamine from CDP-diacylglycerol
Step 2 of 2: Phosphatidylserine decarboxylase proenzyme, gene psd (NMB0963), UniProt Q9JZP0, EC 4.1.1.65
  a 1,2-diacyl-sn-glycero-3-phospho-L-serine + H(+) = a 1,2-diacyl-sn-glycero-3-phosphoethanolamine + CO2 [RHEA:20828]
  Cofactors: pyruvate
  Location: Cell membrane; Peripheral membrane protein
  Function: Catalyzes the formation of phosphatidylethanolamine (PtdEtn) from phosphatidylserine (PtdSer).
  Evidence for the pathway: by sequence model

Pathway: phosphatidylethanolamine biosynthesis (phospholipid metabolism) in Neisseria meningitidis serogroup B (strain ATCC BAA-335 / MC58).
